Phytic Acid
organism not stated, Comparative Toxicogenomics Database, MeSH D010833

Effects on cell and tissue processes:
- Phytic Acid inhibits the reaction [[XDH co-treated with Xanthine] results in increased response to oxidative stress] (PMID 14738912)
